Pathway figure: MAOs as sources of DAMPs through the generation of toxic byproducts ?
Paper: Monoamine oxidases: A missing link between mitochondria and inflammation in chronic diseases ?. Lise Beucher, et al. Redox Biol. 2024 Nov;77(NA). PMC11525629, F2
Automatic matches of the figure's words to Homo sapiens gene names (unchecked): MAOA, MAOB, ATP8A2, ALDH2, WDTC1, TP53, TP63, TP73, PPARGC1A

Caption: MAOs as sources of DAMPs through the generation of toxic byproducts ? Monoamine oxidases (MAOs) A and B are located in the mitochondrial outer membrane. MAOs metabolize monoamines in an oxidative deamination reaction, resulting in the generation of aldehydes, ammonia and H2O2 as degradation by-products. H2O2 a reactive oxygen species (ROS), can enter the mitochondria and cause cardiolipin peroxidation, which is a putative DAMP. Cardiolipin peroxidation can generate 4-hydroxynonenal (4-HNE), which in turn inhibits the activity of aldehyde dehydrogenase 2 (ALDH2), allowing further accumulation of aldehydes in the mitochondria and alteration of the electron transport chain. Inhibition of ALDH2 also results in mitochondrial calcium (Ca2+) overload. ROS generated by MAOs can also lead to the oxidation/deletion of mitochondrial DNA (mtDNA). MtDNA can escape the mitochondria and activate cellular inflammation signalling pathways. MAO-dependent ROS can also cause downregulation of nuclear peroxisome proliferator-activated receptor gamma coactivator 1 alpha (PGC-1α). This will ultimately lead to impaired mitochondrial quality control, mitochondrial biogenesis and mitophagy. Catecholamines and serotonin can also be degraded and regulate the activity of immune cells
